References for The Transmembrane PrsW Protease (PrsW) Family (TC 9.B.217)
============================================================

Ellermeier, C.D. and R. Losick. (2006). Evidence for a novel protease governing regulated intramembrane proteolysis and resistance to antimicrobial peptides in Bacillus subtilis. Genes Dev. 20: 1911-1922.
Hastie, J.L., K.B. Williams, and C.D. Ellermeier. (2013). The activity of σV, an extracytoplasmic function σ factor of Bacillus subtilis, is controlled by regulated proteolysis of the anti-σ factor RsiV. J. Bacteriol. 195: 3135-3144.
Ho, T.D. and C.D. Ellermeier. (2011). PrsW is required for colonization, resistance to antimicrobial peptides, and expression of extracytoplasmic function σ factors in Clostridium difficile. Infect. Immun. 79: 3229-3238.
Krute, C.N., H. Bell-Temin, H.K. Miller, F.E. Rivera, A. Weiss, S.M. Stevens, and L.N. Shaw. (2015). The membrane protein PrsS mimics σS in protecting Staphylococcus aureus against cell wall-targeting antibiotics and DNA-damaging agents. Microbiology 161: 1136-1148.
Parrell, D., Y. Zhang, S. Olenic, and L. Kroos. (2017). Bacillus subtilis Intramembrane Protease RasP Activity in Escherichia coli and in Vitro. J. Bacteriol. [Epub: Ahead of Print]
Pei, J., D.A. Mitchell, J.E. Dixon, and N.V. Grishin. (2011). Expansion of type II CAAX proteases reveals evolutionary origin of γ-secretase subunit APH-1. J. Mol. Biol. 410: 18-26.
Sit, B., V. Srisuknimit, E. Bueno, F.G. Zingl, K. Hullahalli, F. Cava, and M.K. Waldor. (2022). Undecaprenyl phosphate translocases confer conditional microbial fitness. Nature. [Epub: Ahead of Print]
Zweers, J.C., P. Nicolas, T. Wiegert, J.M. van Dijl, and E.L. Denham. (2012). Definition of the σ(W) regulon of Bacillus subtilis in the absence of stress. PLoS One 7: e48471.